Nanomaterial induced apoptosis
Homo sapiens pathway, WikiPathways WP2507
Classified as: nanomaterial response pathway; apoptotic cell death pathway

Apotosis caused by nanomaterials, such as single-walled carbon nanohorns, titanium oxide, and polystyrene nanoparticles, may be induced through lysosomal impairment. For example, PAMAMs have been found to cause mitochondrial membrane destabilization, and silver and gold nanoparticles are reported to induce ER stress, which may lead to cytochrome c release from mitochondria.

Proteins on this pathway have targeted assays available via the CPTAC Assay Portal

Steps of the pathway (the order is not curated; it follows the arrows of the diagram):
1. FASLG binds FAS
2. FAS leads to FADD
3. FADD leads to CASP8
4. CASP8 leads to tBID
5. CASP8 leads to (CASP7, CASP6, CASP3)
6. tBID leads to (BAK (BAK1), BAX)
7. (BAK (BAK1), BAX) is converted to mitochondria
8. mitochondria leads to (SMAC/DIABLO, HTRA2/OMI)
9. mitochondria leads to (AIF (AIFM1), EndoG)
10. (SMAC/DIABLO, HTRA2/OMI) inhibits IAPs
11. IAPs inhibits CASP9
12. IAPs inhibits (CASP7, CASP6, CASP3)
13. (CASP7, CASP6, CASP3) leads to [APOPTOSIS]
14. (AIF (AIFM1), EndoG) leads to DNA [nucleus]
15. DNA [nucleus] leads to [APOPTOSIS]
16. Lytic granule leads to Perforin (PRF1)
17. Perforin (PRF1) leads to (CASP7, CASP6, CASP3)
18. Perforin (PRF1) leads to [APOPTOSIS]
19. PAMAM leads to mitochondria
20. Lysosomal impairment leads to Cathepsins
21. Cathepsins inhibits BCL2
22. BCL2 inhibits mitochondria
23. Cyt C (CYCS) leads to APAF-1 (APAF1)
24. APAF-1 (APAF1) leads to CASP9
25. FLIP (CFLAR) inhibits CASP8
26. Ag NP leads to endoplasmic reticulum
27. endoplasmic reticulum leads to Ca²⁺
28. endoplasmic reticulum leads to (CASP7, CASP6, CASP3) (with CASP9)
29. endoplasmic reticulum leads to [UPR]
30. Ca²⁺ leads to mitochondria
31. [UPR] leads to DNA [nucleus]
32. Au NP leads to endoplasmic reticulum

Gene products (20): BCL2, FADD, CASP8, AIFM1, DIABLO, CASP7, BAK1, FASLG, CASP9, CFLAR, FAS, BID, CYCS, APAF1, CASP6, CASP3, BAX, PRF1, ENDOG, HTRA2

Small molecules: TiO₂ NP (NanoParticle Ontology NPO_1485), Au NP (NanoParticle Ontology NPO_401), Polystyrene NP (CHEBI:134403), Nanohorn (NanoParticle Ontology NPO_457), DNA (CHEBI:16991), Ca²⁺ (PubChem-compound 271), PAMAM (NanoParticle Ontology NPO_965), Ag NP (NanoParticle Ontology NPO_1892)

Linked pathways: UPR; APOPTOSIS
Literature for components:
- TiO₂ NP: PMID 20398356
- Au NP: PMID 22107733
- Polystyrene NP: PMID 19206551
- Nanohorn: PMID 22209643
- PAMAM: PMID 19643170
- Ag NP: PMID 22064246
References:
- Xia T et al. (2008) Cationic polystyrene nanosphere toxicity depends on cell-specific endocytic and mitochondrial injury pathways. ACS Nano. PMID 19206551
- Tsai YY et al. (2011) Identification of the nanogold particle-induced endoplasmic reticulum stress by omic techniques and systems biology analysis. ACS Nano. PMID 22107733
- Andón FT et al. (2012) Programmed Cell Death: Molecular Mechanisms and Implications for Safety Assessment of Nanomaterials. Acc Chem Res. PMID 22720979
- Zhang R et al. (2012) Endoplasmic reticulum stress signaling is involved in silver nanoparticles-induced apoptosis. Int J Biochem Cell Biol. PMID 22064246
- Hussain S et al. (2010) Carbon black and titanium dioxide nanoparticles elicit distinct apoptotic pathways in bronchial epithelial cells. Part Fibre Toxicol. PMID 20398356
- Lee JH et al. (2009) Nanosized polyamidoamine (PAMAM) dendrimer-induced apoptosis mediated by mitochondrial dysfunction. Toxicol Lett. PMID 19643170
- Tahara Y et al. (2012) Lysosomal membrane destabilization induced by high accumulation of single-walled carbon nanohorns in murine macrophage RAW 264.7. Biomaterials. PMID 22209643